Ano6 (Anoctamin-6, Q6P9J9), Mus musculus

Lipid metabolism enzyme curated in SwissLipids (SLP:000000373). Curated reactions: 3.

1. 1,2-diacyl-sn-glycero-3-phospho-L-serine => 1,2-diacyl-sn-glycero-3-phospho-L-serine (RHEA:38664)
2. Galactosyl ceramide (d18:1(4E)) => Galactosyl ceramide (d18:1(4E)) (RHEA:38900)
3. 1,2-diacyl-sn-glycero-3-phosphocholine <= 1,2-diacyl-sn-glycero-3-phosphocholine (RHEA:38573)